SMG7 (Smg-7 homolog, nonsense mediated mRNA decay factor (C. elegans))
Signalling relations curated in SPIKE. Organism: Homo sapiens.

- Interacts with: FGFR3 (Y2H) [PMID 16169070, 17145710]